Reaction: 2,5-diamino-6-hydroxy-4-(5-phosphoribosylamino)-pyrimidine (MNXM1103734) = 7,8-dihydroneopterin 3'-phosphate (MNXM1364433) + H2O (WATER)
Mass and charge balanced.
Compounds:
- 2,5-diamino-6-hydroxy-4-(5-phosphoribosylamino)-pyrimidine (MNXM1103734; chebi:58614), C9H14N5O8P, charge -2, SMILES NC1=NC(O)=C(N)C(N[C@@H]2O[C@H](COP(=O)([O-])[O-])[C@@H](O)[C@H]2O)=N1
- 7,8-dihydroneopterin 3'-phosphate (MNXM1364433; chebi:58762), C9H12N5O7P, charge -2, SMILES NC1=NC2=C(N=C([C@H](O)[C@H](O)COP(=O)([O-])[O-])CN2)C(=O)N1
- H2O (WATER; mnx:WATER), H2O, charge 0, SMILES [H]O[H]

The same reaction in each source database:
- KEGG: 2,5-Diamino-6-(5-phospho-D-ribosylamino)pyrimidin-4(3H)-one <=> Dihydroneopterin phosphate + H2O
- MetaCyc: 2,5-diamino-6-(5-phospho-D-ribosylamino)pyrimidin-4(3H)-one => 7,8-dihydroneopterin 3'-phosphate + H2O
- Rhea: 2,5-diamino-6-(1-D-ribosylamino)pyrimidin-4(3H)-one 5'-phosphate = 7,8-dihydroneopterin 3'-phosphate + H2O

Names: 2,5-diamino-6-(5-phospho-D-ribosylamino)pyrimidin-4(3H)-one cyclohydrolase; 2,5-diamino-6-(5-phospho-D-ribosylamino)pyrimidin-4(3H)-one isomerase/dehydratase
EC numbers: 4.2.1.160 (2,5-diamino-6-(5-phospho-D-ribosylamino)pyrimidin-4(3H)-one isomerase/dehydratase)
Source identifiers: KEGG R11072, MetaCyc RXN-15730, Rhea 45136
MetaNetX MNXR196415
